azelaic acid
Rattus norvegicus, Comparative Toxicogenomics Database, MeSH C010038

Effects on cell and tissue processes:
- [[Selenium deficiency co-treated with T-2 Toxin] affects carboxylic acid metabolic process] which results in decreased abundance of azelaic acid, in Heart (PMID 38796086)
- [Saccharin affects lipid metabolic process] which results in increased abundance of azelaic acid, in Feces (PMID 35588986)
